Text mining of the figure suggests these Homo sapiens genes: TUBE1, HGF, AGTR2, HIF1A, VEGFD, VEGFA, PGF, NOS3, SLTM, VEGFC, VEGFB, KDR

Caption: Angiocrine mechanisms during fetal lung development. In this study, we examined the role of HGF as a downstream mediator of the VEGF signaling pathway utilizing SU-5416, a VEGF-R inhibitor, eNOS−/− mice, and JNJ, a selective c-Met antagonist. We speculate that low fetal oxygen tension increases hypoxia inducible factor 1α (HIF-1α) activity and vascular endothelial growth factor (VEGF) expression within alveolar type II (AT2) cells of the fetal lung. VEGF is secreted in a paracrine fashion and binds the VEGF-receptor (VEGF-R) of PAEC, inducing the production of HGF and nitric oxide (NO). The autocrine action of NO stimulates PAEC proliferation and angiogenesis. HGF acts in both autocrine and paracrine fashions via the c-Met receptor, stimulating PAEC growth and angiogenesis, as well as AT2 cell proliferation and enhancing alveolarization. Exposure to hyperoxia disrupts this cellular communication pathway between AT2 cells and PAEC by downregulating VEGF production perhaps through downregulation of HIF-1α activity.
Paper: Hepatocyte growth factor as a downstream mediator of vascular endothelial growth factor-dependent preservation of growth in the developing lung. Gregory Seedorf, et al. Am J Physiol Lung Cell Mol Physiol. 2016 Jun 1;310(11):L1098-L1110. PMC4935471, F11
Pathway figure: Angiocrine mechanisms during fetal lung development
